MNXR181739: aldehyde dehydrogenase [NAD(P)+]

Reaction: (11Z)-eicosenoate + NADPH = NADP(+) + Palustradienal + H2O
Not balanced or not checked.
Compounds:
- (11Z)-eicosenoate (MNXM1107952; chebi:32426), C20H37O2, charge -1, SMILES CCCCCCCC/C=C\CCCCCCCCCC(=O)[O-]
- NADPH (MNXM738702; chebi:57783), C21H26N7O17P3, charge -4, SMILES NC(=O)C1=CN([C@@H]2O[C@H](COP(=O)([O-])OP(=O)([O-])OC[C@H]3O[C@@H](N4C=NC5=C4N=CN=C5N)[C@H](OP(=O)([O-])[O-])[C@@H]3O)[C@@H](O)[C@H]2O)C=CC1
- NADP(+) (MNXM5; chebi:58349), C21H25N7O17P3, charge -3, SMILES NC(=O)C1=CC=C[N+]([C@@H]2O[C@H](COP(=O)([O-])OP(=O)([O-])OC[C@H]3O[C@@H](N4C=NC5=C4N=CN=C5N)[C@H](OP(=O)([O-])[O-])[C@@H]3O)[C@@H](O)[C@H]2O)=C1
- Palustradienal (MNXM7620; chebi:81595), C20H30O, charge 0, SMILES CC(C)C1=CC2=C(CC1)[C@@]1(C)CCC[C@@](C)(C=O)[C@@H]1CC2
- H2O (WATER; mnx:WATER), H2O, charge 0, SMILES [H]O[H]
EC numbers: 1.2.1.5 (aldehyde dehydrogenase [NAD(P)(+)])

The same reaction in each source database:
- ModelSEED rxn36422 (aldehyde dehydrogenase [NAD(P)+]; ALDEHYDE-DEHYDROGENASE-NADORNOP+-RXN.c.metaexp.CPD-12189_CPD-8716_NADP_NADPH; ALDH; aldehyde:NAD(P)+ oxidoreductase): H2O + NADP + 6 H+ + Palustradienal = NADPH + Icosenoic acid
